Organism: Pseudomonas aeruginosa PAO1
Location: Cytoplasmic
General function: positive regulation of cell motility, regulation of single-species biofilm formation on inanimate substrate
Specific function: cyclic-guanylate-specific phosphodiesterase activity

Gene Ontology:
Function: cyclic-guanylate-specific phosphodiesterase activity
Process: positive regulation of cell motility; regulation of single-species biofilm formation on inanimate substrate

Protein: cyclic di-GMP phosphodiesterase (PA4108)